Adapalene
Danio rerio, Comparative Toxicogenomics Database, MeSH D000068816

Effects on cell and tissue processes:
- Adapalene inhibits the reaction [triphenyl phosphate results in increased pericardium morphogenesis], in Embryo, Nonmammalian, Pericardium (PMID 29529285)
